SPIN1 (spindlin 1)
Signalling relations curated in SPIKE. Organism: Homo sapiens.

- Interacts with: PTN (IP) [PMID 16169070, 16713569]